Disease: Hyperlipoproteinemia, type I
KEGG disease H00154
Category: Inherited metabolic disorder

Type I hyperlipoproteinemia is an autosomal recessive disorder caused by deficiency of lipoprotein lipase or its activator apolipoprotein C-II. The defects result in a massive increase in chylomicron and triglyceride levels in plasma.

[Genes]
LPL (lipoprotein lipase)
APOC2 (apolipoprotein C2)
GPIHBP1 (glycosylphosphatidylinositol anchored high density lipoprotein binding protein 1)

[Pathways]
Glycerolipid metabolism (hsa00561)
PPAR signaling pathway (hsa03320)

[Drugs]
Alipogene tiparvovec (LPL S447X variant)
Olezarsen sodium
Plozasiran sodium

[Parent group]
Primary hyperchylomicronemia
Hyperlipidemia

[Classification]
Human diseases in ICD-11 classification > 05 Endocrine, nutritional or metabolic diseases > Metabolic disorders > Disorders of lipoprotein metabolism or certain specified lipidaemias > 5C80  Hyperlipoproteinaemia

[Cross-references]
ICD-11: 5C80.1
MeSH: D008072
OMIM: 238600 207750 615947

[References]
Nierman MC et al. Gene therapy for genetic lipoprotein lipase deficiency: from promise to practice. Neth J Med 63:14-9 (2005) PMID:15719847 [LPL]
Murthy V et al. Molecular pathobiology of the human lipoprotein lipase gene. Pharmacol Ther 70:101-35 (1996) PMID:8843465 [LPL]
Ameis D et al. Familial chylomicronemia (type I hyperlipoproteinemia) due to a single missense mutation in the lipoprotein lipase gene. J Clin Invest 87:1165-70 (1991) PMID:2010533 [LPL]
Cox DW et al. A deletion of one nucleotide results in functional deficiency of apolipoprotein CII (apo CII Toronto). J Med Genet 25:649-52 (1988) PMID:3225819 [APOC2]
Beigneux AP et al. Chylomicronemia with a mutant GPIHBP1 (Q115P) that cannot bind lipoprotein lipase. Arterioscler Thromb Vasc Biol 29:956-62 (2009) PMID:19304573 [GPIHBP1]
